SUP11 (SGD:S000006779)
GO-CAM causal activity model. Organism: Saccharomyces cerevisiae S288C.

Annotated activities:
- SUP11 acts in translational elongation [curator inference: PMID 9023104]
- SUP11 has triplet codon-amino acid adaptor activity [match to sequence model: PMID 9023104]
Other statements:
- SUP11 (located in cytosol) [curator inference: PMID 9023104]